MNXR193425: arginine 2-monooxygenase

Reaction: L-canavanine + O2 = CO2 + H(+) + beta-guinidoxypropionamide + H2O
Mass and charge balanced.
Compounds:
- L-canavanine (MNXM12052; chebi:78902), C5H13N4O3, charge 1, SMILES NC(=[NH2+])NOCC[C@H]([NH3+])C(=O)[O-]
- O2 (MNXM735438; chebi:15379), O2, charge 0, SMILES O=O
- CO2 (MNXM13; chebi:16526), CO2, charge 0, SMILES O=C=O
- H(+) (MNXM1; mnx:PROTON), H, charge 1, SMILES [H+]
- beta-guinidoxypropionamide (MNXM89525; chebi:183187), C4H10N4O2, charge 0, SMILES NC(=O)CCON=C(N)N
- H2O (WATER; mnx:WATER), H2O, charge 0, SMILES [H]O[H]
EC numbers: 1.13.12.1 (arginine 2-monooxygenase)

The same reaction in each source database:
- MetaCyc RXN-21800: L-canavanine + dioxygen => beta-guinidoxypropionamide + CO2 + H2O
